Curated chemical-gene interactions, Comparative Toxicogenomics Database
Organism: Electrophorus electricus

Interactions in context:
- [the compound binds to Galantamine analog] which results in decreased activity of ACHE protein (PMID 21319177)
- [the compound binds to Neostigmine analog] which results in decreased activity of ACHE protein (PMID 21319177)
- [the compound binds to Pyridostigmine Bromide analog] which results in decreased activity of ACHE protein (PMID 21319177)

Compound: Ibuprofen (MeSH D007052)
